Pathway figure: Fibroblast growth factor 23 (FGF23) regulation by caloric intake
Paper: Caloric Intake in Renal Patients: Repercussions on Mineral Metabolism. Angela Vidal, et al. Nutrients. 2021 Jan;13(1):18. PMC7822489, F2
Candidate Homo sapiens genes, from OCR of the figure and alias matching: MTOR, FGF23

Caption: Fibroblast growth factor 23 (FGF23) regulation by caloric intake. High caloric intake increases FGF23, while caloric restriction decreases FGF23. The mechanisms of FGF23 regulation by caloric intake include a direct effect on bone, mediated through the mTOR signalling pathway, and indirect mechanisms, mainly through renal α-klotho regulation. Other indirect mechanisms that may influence FGF23 comprise the inflammatory/anti-inflammatory action of high vs. low caloric intake.
